Causal activity model. Organism: Mus musculus.

1. activity of Il18rap [mutant phenotype: PMID 15843532]
   is causally upstream of or within type II interferon production [mutant phenotype: PMID 15843532]
2. activity of Il18rap [mutant phenotype: PMID 15843532]
   is causally upstream of or within step 3 (cell population proliferation) [mutant phenotype: PMID 15843532]
3. cell population proliferation
   occurs in: splenocyte [PMID 15843532]
4. activity of Il18rap [mutant phenotype: PMID 15843532]
   is causally upstream of or within response to interleukin-18 [mutant phenotype: PMID 15843532]

Gene products: Il18rap

Model: mouse Il18rap